bZIP transcription factor complex, BACH1-MAFF
Organism: Homo sapiens
Complex Portal accession: CPX-7165
Assembly: Heterodimer

Transcription factor complex which binds to a specific DNA consensus sequence to regulate transcription. The DNA recognition sequence depends on the composition of the bZIP dimer with the complex either binding to the preferred region of one of the partners or to a novel bZIP cognate site. Acts as a transcriptional repressor binding to the MARE (Maf recognition element) site in gene promoters, thus repressing the expression of NFE2L2 (Q16236) target genes which play a key role in the response to oxidative stress. Represses the transcription of heme oxygenase 1 (P09601) under low heme conditions. When free heme levels rise, activated NFE2L2 partners with MAF proteins to enable transactivation of HMOX1. Heme binds to BACH1 and heme-bound BACH1 undergoes nuclear export and ubiquitin-dependent degradation.

Properties: Dimerization is mediated by the basic leucine-zipper (bZIP) 60-80 amino acid domain, consisting of a highly conserved DNA binding basic region and a more diversified leucine zipper dimerization region. The latter domain adopts an alpha helical structure where leucine, or leucine-like, side chains line up on the same side of the helix and interact with the alpha helix of the leucine zipper of the other family member to enable dimer formation. DNA binding specificity appears to be linked to low-affinity binding sites which guide transcription factors to their cognate target sites.

Gene Ontology: RNA polymerase II transcription regulator complex (GO:0090575); negative regulation of transcription by RNA polymerase II (GO:0000122); DNA-binding transcription repressor activity, RNA polymerase II-specific (GO:0001227); nucleus (GO:0005634); RNA polymerase II transcription regulatory region sequence-specific DNA binding (GO:0000977)

Components:
1. BACH1 (Transcription regulator protein BACH1, UniProt O14867), 1 copy
2. MAFF (Transcription factor MafF, UniProt Q9ULX9), 1 copy

Evidence: physical interaction evidence used in manual assertion (ECO:0000353); intact:EBI-26590404
References: PMID 33809182, PMID 28186491, PMID 23661758, PMID 33897412